A pathway curated in 195 organisms.

- Phloroisovalerophenone synthase (EC 2.3.1.156, 2.3.1.74), 1 protein: 3-methylbutanoyl-CoA + 3 malonyl-CoA + 3 H(+) = phlorisovalerophenone + 3 CO2 + 4 CoA; (E)-4-coumaroyl-CoA + 3 malonyl-CoA + 3 H(+) = 2',4,4',6'-tetrahydroxychalcone + 3 CO2 + 4 CoA; 2-methylpropanoyl-CoA + 3 malonyl-CoA + 3 H(+) = phlorisobutanophenone + 3 CO2 + 4 CoA
- Methyltransferase/ribosomally synthesized type I borosin cyclic peptide precursor ceuMA2 (EC 2.1.1.-), 1 protein
- Highly reducing polyketide synthase cimlA (EC 2.3.1.-), 1 protein
- Thiohydrolase cimlB (EC 3.1.-.-), 1 protein
- GPI ethanolamine phosphate transferase-like protein cimlC (EC 2.-.-.-), 1 protein
- Multifunctional cytochrome P450 monooxygenase cimlD (EC 1.-.-.-), 1 protein
- Highly reducing polyketide synthase cla2 (EC 2.3.1.-), 1 protein
- Non-reducing polyketide synthase cla3 (EC 2.3.1.-), 1 protein
- Clavatol biosynthesis cluster protein B, 1 protein
- Enoyl-CoA isomerase/hydratase claC (EC 4.2.1.-), 1 protein
- Clavatol oxidase claD (EC 1.14.-.-), 1 protein: clavatol + 2-oxoglutarate + O2 = hydroxyclavatol + succinate + CO2
- Esterase claE (EC 3.1.2.-), 1 protein
- Clavatol synthase claF (EC 2.3.1.-), 1 protein: 3 malonyl-CoA + acetyl-CoA + AH2 + 2 S-adenosyl-L-methionine + H(+) = clavatol + A + 2 S-adenosyl-L-homocysteine + 3 CO2 + 4 CoA + H2O
- Polyketide transferase claH (EC 2.3.-.-), 1 protein
- Highly reducing polyketide synthase claI (EC 2.3.1.-), 1 protein
- Cytochrome P450 monooxygenase claJ (EC 1.-.-.-), 1 protein
- Hybrid PKS-NRPS synthetase traA (EC 2.3.1.-, 6.3.2.-), 1 protein
- Cytochrome P450 monooxygenase traB (EC 1.-.-.-), 1 protein
- Ribosyldihydronicotinamide dehydrogenase-like protein traD (EC 1.10.-.-), 1 protein
- Terrestric acid biosynthesis cluster protein E, 1 protein
- Trans-enoyl reductase traG (EC 1.-.-.-), 1 protein
- 2-oxoglutarate-dependent dioxygenase traH (EC 1.14.-.-), 1 protein
- Zaragozic acid A biosynthesis cluster protein 1, 1 protein
- Probable carboxylesterase clz11 (EC 3.1.1.1), 1 protein: a carboxylic ester + H2O = an alcohol + a carboxylate + H(+)
- Acyl-CoA ligase clz12 (EC 6.2.1.-), 1 protein
- Probable hydrolase clz13 (EC 3.5.-.-), 1 protein
- Squalestatin hexaketide synthase clz14 (EC 2.3.1.-), 1 protein
- Oxidoreductase clz15 (EC 1.-.-.-), 1 protein
- Oxidoreductase clz16 (EC 1.-.-.-), 1 protein
- Citrate synthase-like protein clz17 (EC 2.3.3.-), 1 protein
- Acyltransferase clz18 (EC 2.3.1.-), 1 protein
- Squalestatin tetraketide synthase clz2 (EC 2.3.1.-), 1 protein
- Probable copper-dependent oxygenase clz3 (EC 1.-.-.-), 1 protein
- NADP-dependent dehydrogenase clz5 (EC 1.1.1.-), 1 protein
- Acyltransferase clz6 (EC 2.3.1.-), 1 protein
- Zaragozic acid A biosynthesis cluster protein 8, 1 protein
- Nonribosomal peptide synthetase cm3A (EC 6.3.2.-), 1 protein
- Highly reducing polyketide synthase cm3B (EC 2.3.1.-), 1 protein
- Acyl-CoA ligase cm3C (EC 6.2.1.-), 1 protein
- Acyltransferase cm3D (EC 2.3.1.-), 1 protein
- Oxidoreductase cns1 (EC 1.-.-.-), 1 protein
- Metal-dependent phosphohydrolase cns2 (EC 3.1.3.-), 1 protein
- Bifunctional cordycepin biosynthesis cluster protein 3 (EC 2.7.1.-, 2.4.2.-), 1 protein
- Highly reducing polyketide synthase milA (EC 2.3.1.-), 1 protein: 10 malonyl-CoA + acetyl-CoA + 3 AH2 + 8 NADPH + 18 H(+) = cordypyrone A + 3 A + 10 CO2 + 8 NADP(+) + 11 CoA + 8 H2O
- Trans-enoyl reductase milB (EC 1.-.-.-), 1 protein: 10 malonyl-CoA + acetyl-CoA + 3 AH2 + 8 NADPH + 18 H(+) = cordypyrone A + 3 A + 10 CO2 + 8 NADP(+) + 11 CoA + 8 H2O
- Cytochrome P450 monooxygenase milC (EC 1.-.-.-), 1 protein: cordypyrone A + reduced [NADPH--hemoprotein reductase] + O2 = cordypyrone B + oxidized [NADPH--hemoprotein reductase] + H2O + H(+)
- Methyltransferase/ribosomally synthesized type I borosin cyclic peptide precursor cmaMA (EC 2.1.1.-), 1 protein
- Methyltransferase/ribosomally synthesized type I borosin cyclic peptide precursor cmiMA (EC 2.1.1.-), 1 protein
- Alanine racemase cocA (EC 5.1.1.1), 1 protein: L-alanine = D-alanine
- Non-reducing polyketide synthase cocB (EC 2.3.1.-), 1 protein: D-alanyl-[D-alanyl-carrier protein] + 3 malonyl-CoA + 2 H(+) = (8R)-2,4-dihydroxy-8-methyl isoindolinone + holo-[D-alanyl-carrier protein] + 3 CO2 + 3 CoA + H2O
- Flavin-dependent monooxygenase cocE (EC 1.-.-.-), 1 protein: L-tryptophan + FADH2 + O2 = L-oxindolylalanine + FAD + H2O + H(+)
- Cystathionine gamma-synthase-like protein cocG (EC 2.5.1.-), 1 protein: (8R)-2,4-dihydroxy-8-methyl isoindolinone + O-acetyl-L-homoserine = O-isoindolinone-L-homoserine + acetate + H(+)
- Nonribosomal peptide synthetase cocH (EC 6.2.1.54), 1 protein: holo-[D-alanyl-carrier protein] + D-alanine + ATP = D-alanyl-[D-alanyl-carrier protein] + AMP + diphosphate
- ATP-grasp enzyme cocI (EC 6.3.2.-), 1 protein: O-isoindolinone-L-homoserine + L-leucine + ATP = L-leucyl-(O-isoindolinone)-L-homoserine + ADP + phosphate + H(+)
- Amide-bond synthetase cocJ (EC 6.2.1.-), 1 protein: L-oxindolylalanine + L-leucyl-(O-isoindolinone)-L-homoserine + ATP = L-Leu-L-Isd-L-Oid + AMP + diphosphate + H(+)
- Cytochrome P450 monooxygenase COX1 (EC 1.-.-.-), 1 protein
- Cytochrome P450 monooxygenase COX2 (EC 1.-.-.-), 1 protein
- Cyclo-acetoacetyl-L-tryptophan synthase (EC 2.3.1.-), 1 protein: L-tryptophan + malonyl-CoA + acetyl-CoA = cyclo-acetoacetyl-L-tryptophan + CO2 + 2 CoA + H2O
- Cyclo-acetoacetyl-L-tryptophan dimethylallyltransferase cpaD (EC 2.5.1.-), 1 protein: cyclo-acetoacetyl-L-tryptophan + dimethylallyl diphosphate = beta-cyclopiazonate + diphosphate
- Cytochrome P450 monooxygenase cpaH (EC 1.-.-.-), 1 protein
- Caffeoylpyruvate hydrolase (EC 3.7.-.-), 1 protein: (E)-caffeoylpyruvate + H2O = (E)-caffeate + pyruvate + H(+)
- Hispidin-3-hydroxylase (EC 1.-.-.-), 1 protein: hispidin + NADH + O2 + H(+) = 3-hydroxyhispidin + NAD(+) + H2O; hispidin + NADPH + O2 + H(+) = 3-hydroxyhispidin + NADP(+) + H2O
- Hispidin synthase (EC 2.3.1.-), 1 protein: (E)-caffeate + 2 malonyl-CoA + ATP + H(+) = hispidin + AMP + 2 CO2 + diphosphate + 2 CoA
- Reverse prenyltransferase criA (EC 2.5.1.-), 1 protein: cyclo(L-tryptophyl-L-alanyl) + dimethylallyl diphosphate = preechinulin + diphosphate
- Nonribosomal peptide synthetase criC (EC 6.3.2.-), 1 protein: L-tryptophan + L-alanine + 2 ATP = cyclo(L-tryptophyl-L-alanyl) + 2 ADP + 2 phosphate + 2 H(+)
- Cytochrome P450 monooxygenase criE (EC 1.-.-.-), 1 protein: preechinulin + reduced [NADPH--hemoprotein reductase] + O2 = neoechinulin A + oxidized [NADPH--hemoprotein reductase] + 2 H2O + H(+)
- Prenyltransferase criF (EC 2.5.1.-), 1 protein: preechinulin + dimethylallyl diphosphate = tardioxopiperazine B + diphosphate; preechinulin + dimethylallyl diphosphate = tardioxopiperazine A + diphosphate; tardioxopiperazine A + dimethylallyl diphosphate = echinulin + diphosphate; tardioxopiperazine A + dimethylallyl diphosphate = variecolorin L + diphosphate; neoechinulin A + dimethylallyl diphosphate = variecolorin G + diphosphate; neoechinulin A + dimethylallyl diphosphate = isoechinulin A + diphosphate; isoechinulin A + dimethylallyl diphosphate = dehydroechinulin + diphosphate; neoechinulin B + dimethylallyl diphosphate = isoechinulin B + diphosphate
- PKS-NRPS hybrid synthetase psoA (EC 2.3.1.-, 6.3.2.-), 1 protein
- Isocyanide synthase-NRPS hybrid crmA (EC 1.-.-.-, 6.3.2.-), 1 protein
- Probable alcohol acetyltransferase crmB (EC 2.3.1.-), 1 protein
- 2-oxoglutarate-Fe(II) type oxidoreductase (EC 1.14.11.-), 1 protein
- Amino acid oxidase fsqB (EC 1.5.3.-), 1 protein: (2S,4S,5S)-2-amino-6-(3,4-dihydroxyphenyl)-4-hydroxy-5-(methylamino)hexanoyl-[peptidyl-carrier protein] + O2 = (2S,4S)-2-amino-4-[(3S)-7,8-dihydroxy-1,2,3,4-tetrahydroisoquinolin-3-yl]-4-hydroxybutanoyl-[peptidyl-carrier protein] + H2O2; N-methyl-L-dopa + O2 = (3S)-7,8-dihydroxy-1,2,3,4-tetrahydroisoquinoline-3-carboxylate + H2O2; N-methyl-D-dopa + O2 = (3R)-7,8-dihydroxy-1,2,3,4-tetrahydroisoquinoline-3-carboxylate + H2O2
- N-methyltransferase fsqC (EC 2.1.1.-), 1 protein
- ATP-grasp enzyme fsqD (EC 6.3.2.-), 1 protein
- ABC-type transporter fsqE, 1 protein
- Nonribosomal peptide synthetase-like enzyme fsqF (EC 6.3.2.-), 1 protein
- Phenol 2-monooxygenase fsqG (EC 1.14.13.-), 1 protein
- Alpha/beta hydrolase psoB (EC 3.7.1.-), 1 protein
- Methyltransferase psoC (EC 2.1.1.-), 1 protein
- Cytochrome P450 monooxygenase psoD (EC 1.-.-.-), 1 protein
- Glutathione S-transferase psoE (EC 2.5.1.-), 1 protein
- Dual-functional monooxygenase/methyltransferase psoF (EC 1.-.-.-, 2.1.1.-), 1 protein
- O-methyltransferase tpcA (EC 2.1.1.283), 1 protein: emodin + S-adenosyl-L-methionine = questin + S-adenosyl-L-homocysteine + H(+)
- Glutathione S-transferase-like protein tpcF (EC 2.5.1.-), 1 protein
- Questin reductase tpcG (EC 1.1.1.443), 1 protein: questin hydroquinone + NADP(+) = questin + NADPH + 2 H(+)
- Methyltransferase tpcH (EC 2.1.1.-), 1 protein
- Questin hydroquinone dioxygenase tpcI (EC 1.13.11.96), 1 protein: questin hydroquinone + O2 = demethylsulochrin + 2 H(+)
- Oxidoreductase tpcJ (EC 1.-.-.-), 1 protein
- Atrochrysone carboxylic acid decarboxylase tpcK (EC 4.1.1.-), 1 protein: (3R)-atrochrysone 2-carboxylate + H(+) = (3R)-atrochrysone + CO2
- Anthrone oxygenase tpcL (EC 1.10.3.-), 1 protein: emodin anthrone + O2 = emodin + H2O + H(+)
- Methyltransferase tpcM (EC 2.1.1.-), 1 protein: demethylsulochrin + S-adenosyl-L-methionine = sulochrin + S-adenosyl-L-homocysteine
- Isonitrile hydratase-like protein xanA (EC 4.2.1.-), 1 protein
- Isocyanide synthase xanB (EC 1.-.-.-), 1 protein
- Xanthocillin biosynthesis cluster protein D, 1 protein
- O-methyltransferase xanE (EC 2.1.1.-), 1 protein
- Xanthocillin biosynthesis cluster protein F, 1 protein
- Cytochrome P450 monooxygenase xanG (EC 1.14.-.-), 1 protein
- Non-reducing polyketide synthase crz7 (EC 2.3.1.-), 1 protein
- Cytochrome P450 monooxygenase 41 (EC 1.-.-.-), 1 protein
- Cytochrome P450 monooxygenase 45 (EC 1.-.-.-), 1 protein
- Cytochrome P450 monooxygenase 58 (EC 1.-.-.-), 1 protein
- Cytochrome P450 monooxygenase 64 (EC 1.-.-.-), 1 protein
- Cytochrome P450 monooxygenase 67 (EC 1.-.-.-), 1 protein
- Cytochrome P450 monooxygenase 69 (EC 1.-.-.-), 1 protein
- Cytochrome P450 monooxygenase 71 (EC 1.-.-.-), 1 protein
- Cytochrome P450 monooxygenase 74 (EC 1.-.-.-), 1 protein
- Cytochrome P450 monooxygenase 75 (EC 1.-.-.-), 1 protein
- Cytochrome P450 monooxygenase 79 (EC 1.-.-.-), 1 protein
- Cytochrome P450 monooxygenase 81 (EC 1.-.-.-), 1 protein
- Cytochrome P450 monooxygenase 88 (EC 1.-.-.-), 1 protein
- Cytochrome P450 monooxygenase 89 (EC 1.-.-.-), 1 protein
- Cytochrome P450 monooxygenase 91 (EC 1.-.-.-), 1 protein
- Cytochrome P450 monooxygenase 98 (EC 1.-.-.-), 1 protein
- Cytochrome P450 monooxygenase 103 (EC 1.-.-.-), 1 protein
- Cytochrome P450 monooxygenase 105 (EC 1.-.-.-), 1 protein
- Cytochrome P450 monooxygenase 110 (EC 1.-.-.-), 1 protein
- Cytochrome P450 monooxygenase 113 (EC 1.-.-.-), 1 protein
- Cytochrome P450 monooxygenase 124 (EC 1.-.-.-), 1 protein
- Cytochrome P450 monooxygenase 128 (EC 1.-.-.-), 1 protein
- Cytochrome P450 monooxygenase 136 (EC 1.-.-.-), 1 protein
- Cytochrome P450 monooxygenase 151 (EC 1.-.-.-), 1 protein
- Cytochrome P450 monooxygenase 169 (EC 1.-.-.-), 1 protein
- Cytochrome P450 monooxygenase 176 (EC 1.-.-.-), 1 protein
- Cytochrome P450 monooxygenase 197 (EC 1.-.-.-), 1 protein
- Cytochrome P450 monooxygenase 205 (EC 1.-.-.-), 1 protein
- Cytochrome P450 monooxygenase 208 (EC 1.-.-.-), 1 protein
- Cytochrome P450 monooxygenase 212 (EC 1.-.-.-), 1 protein
- Cytochrome P450 monooxygenase 215 (EC 1.-.-.-), 1 protein
- Cytochrome P450 monooxygenase 219 (EC 1.-.-.-), 1 protein
- Cytochrome P450 monooxygenase 226 (EC 1.-.-.-), 1 protein
- Cytochrome P450 monooxygenase 231 (EC 1.-.-.-), 1 protein
- Cytochrome P450 monooxygenase 253 (EC 1.-.-.-), 1 protein
- Hps1-dma1 cluster O-methyltransferase (EC 2.1.1.-), 1 protein
- Hps1-dma1 cluster cytochrome P450 monooxygenase cyp3.1, 1 protein
- Tryptophan dimethylallyltransferase dma1 (EC 2.5.1.-), 1 protein
- Hybrid PKS-NRPS synthetase 1 (EC 2.3.1.-, 6.3.2.-), 1 protein
- Hps1-dma1 cluster oxidoreductase toxD (EC 1.-.-.-), 1 protein
- N-geranyl-L-glutamate oxidase (EC 1.14.14.-), 1 protein: N-geranyl-L-glutamate + reduced [NADPH--hemoprotein reductase] + O2 = N-(8'-hydroxygeranyl)-L-glutamate + oxidized [NADPH--hemoprotein reductase] + H2O + H(+); N-(8'-hydroxygeranyl)-L-glutamate + reduced [NADPH--hemoprotein reductase] + O2 = N-(8'-oxogeranyl)-L-glutamate + oxidized [NADPH--hemoprotein reductase] + 2 H2O + H(+); N-(8'-oxogeranyl)-L-glutamate + reduced [NADPH--hemoprotein reductase] + O2 = N-(7'-carboxy-7'-demethylgeranyl)-L-glutamate + oxidized [NADPH--hemoprotein reductase] + H2O + 2 H(+)
- O-methyltransferase desB (EC 2.1.1.-), 1 protein
- Bicoumarin synthase desC (EC 1.14.-.-), 1 protein: 2 7-demethylsiderin + NADPH + O2 = desertorin A + NADP(+) + 2 H2O
- Desertorin synthase (EC 2.3.1.-), 1 protein
- Nonribosomal peptide synthetase detxA (EC 2.1.1.-, 6.3.2.-), 1 protein
- Aldo-keto reductase detxB (EC 1.1.1.-), 1 protein
- Cytochrome P450 monooxygenase detxC (EC 1.-.-.-), 1 protein
- ABC-type transporter detxD, 1 protein
- 2-oxoglutarate-dependent dioxygenase detxE (EC 1.14.11.-), 1 protein
- Nonribosomal peptide synthetase isdA (EC 2.1.1.-, 6.3.2.-), 1 protein
- Aldo-keto reductase isdB (EC 1.1.1.-), 1 protein
- Nonribosomal peptide synthetase isrA (EC 6.3.2.-), 1 protein
- Acyl-CoA ligase isrB (EC 6.2.1.-), 1 protein
- Acyltransferase esrC (EC 2.3.1.-), 1 protein
- Highly reducing polyketide synthase isrD (EC 2.3.1.-), 1 protein
- Pyrroline-5-carboxylate reductase 1 (EC 1.5.1.-), 1 protein
- Pyrroline-5-carboxylate reductase 2 (EC 1.5.1.-), 1 protein
- Non-reducing polyketide synthase nvgA (EC 2.3.1.-), 1 protein: holo-[ACP] + 6 malonyl-CoA + acetyl-CoA + 6 H(+) = 3,5,7,9,11,13-hexaoxotetradecanoyl-[ACP] + 6 CO2 + 7 CoA
- Thioesterase ngvB (EC 3.1.2.-), 1 protein: 3,5,7,9,11,13-hexaoxotetradecanoyl-[ACP] = dehydrocitreoisocoumarin + holo-[ACP] + H2O
- Short chain dehydrogenase ngvC (EC 1.1.1.-), 1 protein
- Non-reducing polyketide synthase hznA (EC 2.3.1.-), 1 protein: holo-[ACP] + 6 malonyl-CoA + acetyl-CoA + 6 H(+) = 3,5,7,9,11,13-hexaoxotetradecanoyl-[ACP] + 6 CO2 + 7 CoA
- Thioesterase hznB (EC 3.1.2.-), 1 protein: 3,5,7,9,11,13-hexaoxotetradecanoyl-[ACP] = dehydrocitreoisocoumarin + holo-[ACP] + H2O
- Short chain dehydrogenase hznC (EC 1.-.-.-), 1 protein
- Non-reducing polyketide synthase dia1 (EC 2.3.1.-), 1 protein: holo-[ACP] + 6 malonyl-CoA + acetyl-CoA + 6 H(+) = 3,5,7,9,11,13-hexaoxotetradecanoyl-[ACP] + 6 CO2 + 7 CoA
- Thioesterase dia2 (EC 3.1.2.-), 1 protein: 3,5,7,9,11,13-hexaoxotetradecanoyl-[ACP] = dehydrocitreoisocoumarin + holo-[ACP] + H2O
- Short chain dehydrogenase dia3 (EC 1.1.1.-), 1 protein
- FAD-dependent monooxygenase dia4 (EC 1.-.-.-), 1 protein
- Highly reducing polyketide synthase sor1 (EC 2.3.1.-), 1 protein
- Non-reducing polyketide synthase sor2 (EC 2.3.1.-), 1 protein
- FAD-dependent monooxygenase sor5 (EC 1.-.-.-), 1 protein
- Short chain dehydrogenase sor7 (EC 1.1.1.-), 1 protein
- FAD-linked oxidoreductase sor8 (EC 1.-.-.-), 1 protein
- Acetyl-CoA carboxylase dmxL1 (EC 6.4.1.2, 6.3.4.14), 1 protein: hydrogencarbonate + acetyl-CoA + ATP = malonyl-CoA + ADP + phosphate + H(+); N(6)-biotinyl-L-lysyl-[protein] + hydrogencarbonate + ATP = N(6)-carboxybiotinyl-L-lysyl-[protein] + ADP + phosphate + H(+)
- Highly reducing polyketide synthase dmxL2 (EC 2.3.1.-), 1 protein
- Cytochrome P450 monooxygenase dmxL3 (EC 1.-.-.-), 1 protein
- Atrochrysone carboxyl ACP thioesterase dmxR1 (EC 3.1.2.-), 1 protein: (3R)-atrochrysone 2-carbonyl-[ACP] + H2O = (3R)-atrochrysone 2-carboxylate + holo-[ACP] + H(+)
- Monooxygenase dmxR10 (EC 1.-.-.-), 1 protein
- Dimeric xanthone biosynthesis cluster protein R11, 1 protein
- Short chain dehydrogenase/reductase dmxR12 (EC 1.1.1.-), 1 protein
- O-acetyltransferase dmxR13 (EC 2.3.1.-), 1 protein
- Decarboxylase dmxR15 (EC 4.1.1.-), 1 protein: (3R)-atrochrysone 2-carboxylate + H(+) = (3R)-atrochrysone + CO2
- Anthrone oxygenase dmxR16 (EC 1.10.3.-), 1 protein: emodin anthrone + O2 = emodin + H2O + H(+)
- Scytalone dehydratase-like protein dmxR17 (EC 4.2.1.-), 1 protein
- Short chain dehydrogenase/reductase dmxR18 (EC 1.3.1.-), 1 protein: 3,8,9,10-tetrahydroxy-6-methyl-1,4-dihydroanthracen-1-one + NADPH + H(+) = (3R)-3,8,9,10-tetrahydroxy-6-methyl-1,2,3,4-tetrahydroanthracen-1-one + NADP(+)
- Short chain dehydrogenase/reductase dmxR3 (EC 1.1.1.-), 1 protein
- Cytochrome P450 monooxygenase dmxR5 (EC 1.14.13.-), 1 protein
- Baeyer-Villiger monooxygenase dmxR6 (EC 1.-.-.-), 1 protein
- Oxidoreductase dmxR7 (EC 1.-.-.-), 1 protein
- Short chain dehydrogenase/reductase dmxR8 (EC 1.1.1.-), 1 protein
- FAD-dependent monooxygenase dmxR9 (EC 1.-.-.-), 1 protein
- Nonribosomal peptide synthetase dtxS1 (EC 6.3.2.-), 1 protein
- Cytochrome P450 monooxygenase dtxS2, 1 protein
- Aldo-keto reductase dtxS3 (EC 1.1.1.-), 1 protein
- L-aspartate decarboxylase dtxS4 (EC 4.1.1.11), 1 protein: L-aspartate + H(+) = beta-alanine + CO2
- Echilunin cytochrome P450 monooxygenase (EC 1.-.-.-), 1 protein: preechinulin + reduced [NADPH--hemoprotein reductase] + O2 = neoechinulin A + oxidized [NADPH--hemoprotein reductase] + 2 H2O + H(+)
- Nonribosomal peptide synthetase echPS (EC 6.3.2.-), 1 protein: L-tryptophan + L-alanine + 2 ATP = cyclo(L-tryptophyl-L-alanyl) + 2 ADP + 2 phosphate + 2 H(+)
- Highly reducing polyketide synthase fogA (EC 2.3.1.-), 1 protein
- Cupin-domain-containing oxidoreductase fogC (EC 1.-.-.-), 1 protein
- Short-chain dehydrogenase fogD (EC 1.1.1.-), 1 protein
- Cytochrome P450 monooxygenase fogE (EC 1.-.-.-), 1 protein
- FAD-linked oxidoreductase fogF (EC 1.-.-.-), 1 protein
- Short-chain dehydrogenase fogG (EC 1.1.1.-), 1 protein
- Prenyltransferase fogH (EC 2.5.1.-), 1 protein
- Mellein synthase (EC 2.3.1.-), 1 protein
- Non-reducing polyketide synthase elcA (EC 2.3.1.-), 1 protein: 6 malonyl-CoA + acetyl-CoA + 6 H(+) = nor-toralactone + 6 CO2 + 7 CoA + 2 H2O
- Dual O-methyltransferase/FAD-dependent monooxygenase elcB (EC 2.1.1.-, 1.-.-.-), 1 protein: nor-toralactone + S-adenosyl-L-methionine = toralactone + S-adenosyl-L-homocysteine + H(+); toralactone + NADH + O2 + H(+) = 1-(3,4,5-trihydroxy-7-methoxynaphthalen-2-yl)propan-2-one + CO2 + NAD(+)
- O-methyltransferase elcB (EC 2.1.1.-), 1 protein
- FAD-dependent monooxygenase elcE (EC 1.-.-.-), 1 protein
- Fasciclin-like arabinogalactan protein elcF, 1 protein
- Multicopper oxidase elcG (EC 1.-.-.-), 1 protein
- FAD-dependent monooxygenase elcH (EC 1.-.-.-), 1 protein
- Non-reducing polyketide synthase ndsA (EC 2.3.1.-), 1 protein
- Nonribosomal peptide synthetase ndsB (EC 6.3.2.-), 1 protein
- Cytochrome P450 monooxygenase ndsC (EC 1.-.-.-), 1 protein
- Decarboxylase emoH (EC 4.1.1.-), 1 protein: (3R)-atrochrysone 2-carboxylate + H(+) = (3R)-atrochrysone + CO2
- Anthrone oxygenase emoM (EC 1.10.3.-), 1 protein: emodin anthrone + O2 = emodin + H2O + H(+)
- Acetyltransferase MAT1 (EC 2.3.1.-), 1 protein
- Cytochrome P450 monooxyhenase eriA (EC 1.-.-.-), 1 protein: cyathadiol + reduced [NADPH--hemoprotein reductase] + O2 = cyathatriol + oxidized [NADPH--hemoprotein reductase] + H2O + H(+)
- Cytochrome P450 monooxyhenase eriC (EC 1.-.-.-), 1 protein: erinacol + reduced [NADPH--hemoprotein reductase] + O2 = cyathadiol + oxidized [NADPH--hemoprotein reductase] + H2O + H(+)
- Geranylgeranyl pyrophosphate synthase AN1592 (EC 2.5.1.-, 2.5.1.1, 2.5.1.29, 2.5.1.10), 1 protein: isopentenyl diphosphate + dimethylallyl diphosphate = (2E)-geranyl diphosphate + diphosphate; isopentenyl diphosphate + (2E)-geranyl diphosphate = (2E,6E)-farnesyl diphosphate + diphosphate; isopentenyl diphosphate + (2E,6E)-farnesyl diphosphate = (2E,6E,10E)-geranylgeranyl diphosphate + diphosphate
- Diterpene cyclase eriG (EC 4.2.3.206), 1 protein: (2E,6E,10E)-geranylgeranyl diphosphate = (-)-cyatha-3,12-diene + diphosphate
- Short-chain dehydrogenase/reductase eriH (EC 1.1.1.-), 1 protein: cyathadiol + reduced [NADPH--hemoprotein reductase] + O2 = cyathatriol + oxidized [NADPH--hemoprotein reductase] + H2O + H(+); 11-O-acetylcyathatriol + A = 11-O-acetylcyathin A3 + AH2; cyathatriol + A = cyathin A3 + AH2
- Cytochrome P450 monooxyhenase eriI (EC 1.-.-.-), 1 protein: (-)-cyatha-3,12-diene + reduced [NADPH--hemoprotein reductase] + O2 = erinacol + oxidized [NADPH--hemoprotein reductase] + H2O + H(+)
- UDP-glycosyltransferase eriJ (EC 2.4.1.-), 1 protein: 11-O-acetylcyathatriol + UDP-alpha-D-xylose = erinacine Q + UDP + H(+); 11-O-acetylcyathatriol + UDP-alpha-D-glucose = erinacine Q2 + UDP + H(+)
- Acetyltransferase eriL (EC 2.3.1.-), 1 protein: cyathatriol + acetyl-CoA = 11-O-acetylcyathatriol + CoA; cyathin A3 + acetyl-CoA = 11-O-acetylcyathin A3 + CoA
- Arginine-containing cyclodipeptide synthase eshA (EC 6.3.2.-), 1 protein: L-arginyl-tRNA(Arg) + L-leucyl-tRNA(Leu) = cyclo(L-arginyl-L-leucyl) + tRNA(Arg) + tRNA(Leu) + 2 H(+)
- 4-hydroxyphenylpyruvate dioxygenase kpbA (EC 1.13.11.27), 1 protein: 3-(4-hydroxyphenyl)pyruvate + O2 = homogentisate + CO2
- Ornithine aminotransferase kpbB (EC 2.6.1.-), 1 protein
- Acyl-CoA ligase kpbC (EC 6.2.-.-), 1 protein
- Acyl carrier-like protein kpbD, 1 protein
- Aldolase kpbE (EC 4.1.2.-), 1 protein
- 2-oxoglutarate-dependent dioxygenase kpbF (EC 1.14.11.-), 1 protein
- Putative arginase kpbG (EC 3.5.3.1), 1 protein: L-arginine + H2O = urea + L-ornithine
- Cysteine desulfurase kpbH (EC 2.-.-.-), 1 protein
- Alpha-ketoglutarate-dependent dioxygenase kpbI (EC 1.14.11.-), 1 protein
- FMN-dependent dehydrogenase kpbJ (EC 1.-.-.-), 1 protein
- Dipeptidase kpbK (EC 3.4.13.19), 1 protein: an L-aminoacyl-L-amino acid + H2O = 2 an L-alpha-amino acid
- Hydroxylase/desaturase kpbL (EC 1.-.-.-), 1 protein
- Flavine-dependent halogenase kpbM (EC 1.14.14.-), 1 protein
- Glutathione S-transferase kpbN (EC 2.5.1.18), 1 protein: RX + glutathione = an S-substituted glutathione + a halide anion + H(+)
- Glutathione hydrolase proenzyme kpbP (EC 3.4.19.13, 2.3.2.2, 3.4.19.14), 1 protein: an N-terminal (5-L-glutamyl)-[peptide] + an alpha-amino acid = 5-L-glutamyl amino acid + an N-terminal L-alpha-aminoacyl-[peptide]; glutathione + H2O = L-cysteinylglycine + L-glutamate; an S-substituted glutathione + H2O = an S-substituted L-cysteinylglycine + L-glutamate; leukotriene C4 + H2O = leukotriene D4 + L-glutamate
- Bifunctional cytokinin biosynthesis protein (EC 2.5.1.27, 3.2.2.n1), 1 protein: dimethylallyl diphosphate + AMP = N(6)-(dimethylallyl)adenosine 5'-phosphate + diphosphate; N(6)-(dimethylallyl)adenosine 5'-phosphate + H2O = N(6)-dimethylallyladenine + D-ribose 5-phosphate; 9-ribosyl-trans-zeatin 5'-phosphate + H2O = trans-zeatin + D-ribose 5-phosphate
- Cytochrome P450 monooxygenase FCK2 (EC 1.-.-.-), 1 protein
- Probable glycosyltransferase FCK3 (EC 2.4.1.-), 1 protein
- Probable alcohol acetyltransferase FCK4 (EC 2.3.1.-), 1 protein
- Acyl-CoA ligase FPSE_09184 (EC 6.2.1.-), 1 protein
- Thioesterase FPSE_09186 (EC 3.1.-.-), 1 protein
- Nonribosomal peptide synthetase 32 (EC 6.3.2.-), 1 protein
- Cytochrome P450 monooxygenase FGM1 (EC 1.-.-.-), 1 protein
- ABC transporter FGM5, 1 protein
- Short chain dehydrogenase FGM9 (EC 1.1.1.-), 1 protein
- Highly reducing polyketide synthase 2 (EC 2.3.1.-), 1 protein
- Fugralins biosynthesis cluster protein 2, 1 protein
- Acetyltransferase FGR3 (EC 2.3.1.-), 1 protein
- Probable cyclase FGR4 (EC 4.2.1.-), 1 protein
- Aminotransferase FGSG_17085 (EC 2.6.-.-), 1 protein
- Fusaristatin A biosynthesis cluster protein FGSG_08206, 1 protein
- Cytochrome P450 monooxygenase FGSG_08207 (EC 1.-.-.-), 1 protein
- Fusarielin synthase FSL1 (EC 2.3.1.-), 1 protein
- Thioesterase FSL2 (EC 3.1.2.-), 1 protein
- Epimerase FSL3 (EC 5.1.-.-), 1 protein
- Cytochrome P450 monooxygenase FSL4 (EC 1.-.-.-), 1 protein
- Trans-enoyl reductase FSL5 (EC 1.-.-.-), 1 protein
- Nonribosomal peptide synthetase 4 (EC 6.3.2.-), 1 protein: D-allo-threonine + D-leucine + D-alanine + L-proline + 2 L-leucine + A = fusahexin + AH2 + 6 H2O
- Nonribosomal peptide synthetase 5 (EC 6.3.2.-), 1 protein
- Nonribosomal peptide synthetase 7 (EC 6.3.2.-), 1 protein
- Nonribosomal peptide synthetase 9 (EC 6.3.2.-), 1 protein
- Highly reducing polyketide synthase PKS6 (EC 2.3.1.-), 1 protein
- Reducing polyketide synthase 8 (EC 2.3.1.-), 1 protein
- Trans-enoyl reductase FMN2 (EC 1.-.-.-), 1 protein
- Polyketide transferase FMN3 (EC 2.3.-.-), 1 protein
- UDP-glycosyltransferase FPY2 (EC 2.4.1.-), 1 protein
- Esterase FPY3 (EC 3.1.2.-), 1 protein
- FAD-dependent monooxygenase FPY4 (EC 1.14.13.-), 1 protein
- MFS-type transporter FPY5, 1 protein
- Dehydrogenase FPY6 (EC 1.1.1.-), 1 protein
- Cytochrome P450 monooxygenase FPY7 (EC 1.-.-.-), 1 protein
- Non-canonical nonribosomal peptide synthetase FrzA (EC 1.2.1.101), 1 protein: L-tyrosinal + AMP + diphosphate + NADP(+) = L-tyrosine + NADPH + ATP + H(+)
- Dioxygenase FrzG (EC 1.14.11.-), 1 protein: (1S,4S)-4-[(4-methoxyphenyl)methyl]-2-methyl-2,5-diazaspiro[bicyclo[3.2.1]octane-6,1'-cyclohexan]-4'-one + 2-oxoglutarate + O2 = (2S)-3-(4-methoxyphenyl)-2-[(3S)-3-(methylamino)-8-oxo-1-azaspiro[4.5]decan-1-yl]propanal + succinate + CO2
- NmrA-like family domain-containing oxidoreductase FrzB (EC 1.5.1.-), 1 protein: 4-{[(2S,5S)-5-[(4-hydroxyphenyl)methyl]-2,5-dihydropyrazin-2-yl]methyl}phenol + 2 NADPH + 2 H(+) = (S,S)-2,5-di-(p-hydroxybenzyl)piperazine + 2 NADP(+)
- Cytochrome P450 monooxygenase FrzC (EC 1.14.14.-), 1 protein: (S,S)-2,5-di-(p-hydroxybenzyl)piperazine + reduced [NADPH--hemoprotein reductase] + O2 = (1S,4S)-4-[(4-hydroxyphenyl)methyl]-2,5-diazaspiro[bicyclo[3.2.1]octane-6,1'-cyclohexane]-2',5'-dien-4'-one + oxidized [NADPH--hemoprotein reductase] + 2 H2O + H(+)
- N-methyltransferase FrzE (EC 2.1.1.-), 1 protein: (1S,4S)-4-[(4-hydroxyphenyl)methyl]-2,5-diazaspiro[bicyclo[3.2.1]octane-6,1'-cyclohexan]-4'-one + S-adenosyl-L-methionine = (1S,4S)-4-[(4-hydroxyphenyl)methyl]-2-methyl-2,5-diazaspiro[bicyclo[3.2.1]octane-6,1'-cyclohexan]-4'-one + S-adenosyl-L-homocysteine + H(+); (1S,4S)-4-[(4-methoxyphenyl)methyl]-2,5-diazaspiro[bicyclo[3.2.1]octane-6,1'-cyclohexan]-4'-one + S-adenosyl-L-methionine = (1S,4S)-4-[(4-methoxyphenyl)methyl]-2-methyl-2,5-diazaspiro[bicyclo[3.2.1]octane-6,1'-cyclohexan]-4'-one + S-adenosyl-L-homocysteine + H(+)
- O-methyltransferase FrzF (EC 2.1.1.-), 1 protein: (1S,4S)-4-[(4-hydroxyphenyl)methyl]-2,5-diazaspiro[bicyclo[3.2.1]octane-6,1'-cyclohexan]-4'-one + S-adenosyl-L-methionine = (1S,4S)-4-[(4-methoxyphenyl)methyl]-2,5-diazaspiro[bicyclo[3.2.1]octane-6,1'-cyclohexan]-4'-one + S-adenosyl-L-homocysteine + H(+); (1S,4S)-4-[(4-hydroxyphenyl)methyl]-2-methyl-2,5-diazaspiro[bicyclo[3.2.1]octane-6,1'-cyclohexan]-4'-one + S-adenosyl-L-methionine = (1S,4S)-4-[(4-methoxyphenyl)methyl]-2-methyl-2,5-diazaspiro[bicyclo[3.2.1]octane-6,1'-cyclohexan]-4'-one + S-adenosyl-L-homocysteine + H(+)
- Aldolase FrzH (EC 5.5.1.-), 1 protein: (2S)-3-(4-methoxyphenyl)-2-[(3S)-3-(methylamino)-8-oxo-1-azaspiro[4.5]decan-1-yl]propanal = (1S,3S,6S,7S,8R)-7-hydroxy-6-[(4-methoxyphenyl)methyl]-3-(methylamino)-5-azatricyclo[6.3.1.0(1,5)]dodecan-9-one
- Short-chain dehydrogenase/reductase FrzI (EC 1.1.1.-), 1 protein: (1S,3S,6S,7S,8R)-7-hydroxy-6-[(4-methoxyphenyl)methyl]-3-(methylamino)-5-azatricyclo[6.3.1.0(1,5)]dodecan-9-one + NADPH + H(+) = (1S,3S,6S,7S,8S,9S)-6-[(4-methoxyphenyl)methyl]-3-(methylamino)-5-azatricyclo[6.3.1.0(1,5)]dodecane-7,9-diol + NADP(+)
- Phosphotransferase FrzJ (EC 2.7.1.-), 1 protein: (1S,3S,6S,7S,8S,9S)-6-[(4-methoxyphenyl)methyl]-3-(methylamino)-5-azatricyclo[6.3.1.0(1,5)]dodecane-7,9-diol + ATP = (-)-FR901483 + ADP + 2 H(+)
- NRPS-like oxidoreductase fscA (EC 1.-.-.-, 6.3.2.-), 1 protein
- NRPS-like tryptophan epimerase fscC (EC 5.1.-.-), 1 protein
- 6-hydroxytryptophan 2,3-dioxygenase fscD (EC 1.13.-.-), 1 protein
- Tryptophan 6-hydroxylase fscE (EC 1.-.-.-), 1 protein
- Cytochrome P450 monooxygenase fscF (EC 1.-.-.-), 1 protein
- DMATS-type prenyltransferase fscG (EC 2.5.1.-), 1 protein
- Kynurenine formamidase-like hydrolase fscH (EC 3.5.1.-), 1 protein
- Oxidoreductase fscI (EC 1.1.1.-), 1 protein
- Aromatic peroxidase fscJ (EC 1.11.-.-), 1 protein
- Cytochrome P450 monooxygenase FUM15 (EC 1.-.-.-), 1 protein
- Trans-enoyl reductase fumoC (EC 1.-.-.-), 1 protein
- Cytochrome P450 monooxygenase fumoA (EC 1.-.-.-), 1 protein
- Cytochrome P450 monooxygenase fumoB (EC 1.-.-.-), 1 protein
- Cytochrome P450 monooxygenase FUP2 (EC 1.-.-.-), 1 protein
- Geranylgeranyl pyrophosphate synthase (EC 2.5.1.-, 2.5.1.1, 2.5.1.29, 2.5.1.10), 1 protein: isopentenyl diphosphate + dimethylallyl diphosphate = (2E)-geranyl diphosphate + diphosphate; isopentenyl diphosphate + (2E)-geranyl diphosphate = (2E,6E)-farnesyl diphosphate + diphosphate; isopentenyl diphosphate + (2E,6E)-farnesyl diphosphate = (2E,6E,10E)-geranylgeranyl diphosphate + diphosphate
- Methyltransferase/ribosomally synthesized type I borosin cyclic peptide precursor gjuMa (EC 2.1.1.-), 1 protein
- Esterase GME11355 (EC 3.1.2.-), 1 protein
- Lactamase-like protein GME11357 (EC 3.1.2.-), 1 protein
- Baeyer-Villiger oxidase GME11358 (EC 1.-.-.-), 1 protein
- Short-chain dehydrogenase/reductase GME11359 (EC 1.1.1.-), 1 protein
- Short-chain dehydrogenase/reductase GME11361 (EC 1.1.1.-), 1 protein
- Dehydrogenase GME11362 (EC 1.1.-.-), 1 protein
- Cytochrome P450 monooxygenase GME11363 (EC 1.-.-.-), 1 protein
- Putative monooxygenase GME11364 (EC 1.-.-.-), 1 protein
- Oxidoreductase GME11365 (EC 1.-.-.-), 1 protein
- O-methyltransferase GME11366 (EC 2.1.1.-), 1 protein
- Oxidoreductase GME11367 (EC 1.-.-.-), 1 protein
- Aryl-alcohol dehydrogenase GME11368 (EC 1.1.1.-), 1 protein
- MFS-type transporter GME11371, 1 protein
- Dehydratase GME11372 (EC 4.2.1.-), 1 protein
- Short-chain dehydrogenase/reductase GME11373 (EC 1.1.1.-), 1 protein
- Acyl--CoA ligase GME11374 (EC 6.2.1.-), 1 protein
- Prenyltransferase GME11375 (EC 2.5.1.-), 1 protein
- Non-reducing polyketide synthase 8 (EC 2.3.1.-), 1 protein
- Grayanic acid biosynthesis cluster O-methyltransferase (EC 2.1.1.-), 1 protein
- Grayanic acid biosynthesis cluster cytochrome P450 monooxygenase (EC 1.-.-.-), 1 protein
- Non-reducing polyketide synthase PKS16 (EC 2.3.1.-), 1 protein
- Atromentin synthetase greA (EC 6.4.1.10), 1 protein: 2 3-(4-hydroxyphenyl)pyruvate + 2 ATP = atromentin + 2 AMP + 2 diphosphate + H(+)
- Reducing polyketide synthase grgA (EC 2.3.1.-), 1 protein
- Trans-enoyl reductase grgB (EC 1.-.-.-), 1 protein
- Methyltransferase grgD (EC 2.1.1.-), 1 protein
- Polyketide transferase grgF (EC 2.3.-.-), 1 protein
- Cytochrome P450 monooxygenase grgG (EC 1.-.-.-), 1 protein
- Methyltransferase 1 (EC 2.1.1.-), 1 protein
- UDP-glucosyltransferase 1 (EC 2.4.1.-), 1 protein
- FAD-dependent monooxygenase OpS4 (EC 1.-.-.-), 1 protein
- Oxidoreductase OpS5 (EC 1.-.-.-), 1 protein
- Glutathione S-transferase-like protein OpS6 (EC 2.5.1.-), 1 protein
- Oxidoreductase OpS7 (EC 1.-.-.-), 1 protein
- Polyketide synthase-nonribosomal peptide synthetase hybrid himA (EC 2.3.1.-, 6.3.2.-), 1 protein
- Cytochrome P450 monooxygenase himC (EC 1.-.-.-), 1 protein
- NmrA-like family domain-containing oxidoreductase himF (EC 1.-.-.-), 1 protein
- Dioxygenase himG (EC 1.14.11.-), 1 protein
- Trans-enoyl reductase himH (EC 1.-.-.-), 1 protein
- O-acetyltransferase hkm3 (EC 2.3.1.-), 1 protein: hancockiamide A + acetyl-CoA = hancockiamide B + CoA + H(+); hancockiamide G + acetyl-CoA = hancockiamide C + CoA + H(+)
- Dioxygenase hkm4 (EC 1.14.11.-), 1 protein
- Cytochrome P450 monooxygenase hkm5 (EC 1.-.-.-), 1 protein: hancockiamide A + reduced [NADPH--hemoprotein reductase] + O2 = hancockiamide G + oxidized [NADPH--hemoprotein reductase] + 2 H2O + H(+); hancockiamide B + reduced [NADPH--hemoprotein reductase] + O2 = hancockiamide C + oxidized [NADPH--hemoprotein reductase] + 2 H2O + H(+); hancockiamide D + reduced [NADPH--hemoprotein reductase] + O2 = hancockiamide H + oxidized [NADPH--hemoprotein reductase] + 2 H2O + H(+)
- FAD-dependent monooxygenase hkm7 (EC 1.-.-.-), 1 protein
- O-methyltransferase hkm8 (EC 2.1.1.-), 1 protein
- NmrA-like family domain-containing oxidoreductase hkm9 (EC 1.-.-.-), 1 protein
- Non-canonical nonribosomal peptide synthetase hkm10 (EC 6.3.2.-), 1 protein
- Nonribosomal peptide synthetase hkm11 (EC 6.3.2.-), 1 protein: hancockiamide D + (E)-cinnamate + ATP = hancockiamide A + AMP + diphosphate; hancockiamide H + (E)-cinnamate + ATP = hancockiamide G + AMP + diphosphate

Pathway: Secondary metabolite biosynthesis. (part 3 of 4)
